# YiaJ - Enterobacteriales

Organism: Enterobacteriales
Source: RegPrecise 3
Regulator type: Transcription factor
Regulation mode: repressor
Genomes: Salmonella typhimurium LT2 (11 genes); Citrobacter koseri ATCC BAA-895 (6 genes); Serratia proteamaculans 568 (8 genes); Escherichia coli str. K-12 substr. MG1655 (10 genes)
Most common sites: ATTTGGAACTAGATTTCGCAT, ATGCGAAATCTAGTTCCAAAT, ATTTGAAATCAGATTTCGCAT, ATGCGAAATCTGATTTCAAAT, ATTTGAAATGCAATTCCGCAT, ATGCGAAATTCAATTTCAAAA

Regulated gene orthologs, most conserved first:
- yiaK (2,3-diketo-L-gulonate dehydrogenase, NADH-dependent): 4 of 4 genomes (STM3668, CKO_05033, Spro_3933, b3575)
- yiaL (hypothetical protein): 4 of 4 genomes (STM3669, CKO_05034, Spro_3934, b3576)
- lyxK (L-xylulose kinase): 4 of 4 genomes (STM3674, CKO_05037, Spro_3936, b3580)
- yiaJ (transcriptional regulator of L-lyxose catabolism, IclR family): 4 of 4 genomes (STM3667, CKO_05032, Spro_3928, b3574)
- sgbH (3-keto-L-gulonate 6-phosphate decarboxylase): 3 of 4 genomes (STM3675, Spro_3937, b3581)
- sgbU (putative 3-hexulose-6-phosphate isomerase): 3 of 4 genomes (STM3676, Spro_3938, b3582)
- sgbE (L-ribulose-5-phosphate 4-epimerase): 3 of 4 genomes (STM3677, Spro_3939, b3583)
- cheX (putative chemotaxis protein): 2 of 4 genomes (STM3670, CKO_05035)
- yiaM (predicted 3-dehydro-L-gulonate TRAP transporter, small inner membrane subunit): 2 of 4 genomes (STM3671, b3577)
- yiaN (predicted 3-dehydro-L-gulonate TRAP transporter, large inner membrane subunit): 2 of 4 genomes (STM3672, b3578)
- yiaO (predicted 3-dehydro-L-gulonate TRAP transporter, substrate-binding periplasmic protein): 2 of 4 genomes (STM3673, b3579)
- sgbT (predicted 3-dehydro-L-gulonate MFS transporter): 2 of 4 genomes (CKO_05036, Spro_3935)

Biological process: L-lyxose utilization
Effector: Ascorbate-6-phosphate
Regulator family: IclR
